Reaction: ApppA2'p5'A (MNXM1099754) + diphosphate (MNXM11) = dATP (MNXM286) + P(1),P(3)-bis(5'-adenosyl) triphosphate (MNXM3683)
Not balanced or not checked.
Compounds:
- ApppA2'p5'A (MNXM1099754; sabiorkM:30247)
- diphosphate (MNXM11; chebi:33019), HO7P2, charge -3, SMILES [H]OP(=O)([O-])OP(=O)([O-])[O-]
- dATP (MNXM286; chebi:61404), C10H12N5O12P3, charge -4, SMILES NC1=NC=NC2=C1N=CN2[C@H]1C[C@H](O)[C@@H](COP(=O)([O-])OP(=O)([O-])OP(=O)([O-])[O-])O1
- P(1),P(3)-bis(5'-adenosyl) triphosphate (MNXM3683; chebi:58529), C20H24N10O16P3, charge -3, SMILES NC1=C2N=CN([C@@H]3O[C@H](COP(=O)([O-])OP(=O)([O-])OP(=O)([O-])OC[C@H]4O[C@@H](N5C=NC6=C(N)N=CN=C65)[C@H](O)[C@@H]4O)[C@@H](O)[C@H]3O)C2=NC=N1

The same reaction in each source database:
- SABIO-RK: dATP + P1,P3-Bis(5'-adenosyl) triphosphate = Diphosphate + ApppA2'p5'A

Names: 2'-5' oligoadenylate synthase
EC numbers: 2.7.7.84 (2'-5' oligoadenylate synthase)
Source identifiers: SABIO-RK 14440
MetaNetX MNXR172304
